Enzyme: 3',5'-cyclic-nucleotide phosphodiesterase
EC 3.1.4.17
Class: Hydrolases > Acting on ester bonds > Phosphoric-diester hydrolases
Systematic name: 3',5'-cyclic-nucleotide 5'-nucleotidohydrolase
Also called: cyclic 3',5'-mononucleotide phosphodiesterase; PDE; cyclic 3',5'-nucleotide phosphodiesterase; cyclic 3',5'-phosphodiesterase; 3',5'-nucleotide phosphodiesterase; 3':5'-cyclic nucleotide 5'-nucleotidohydrolase; 3',5'-cyclonucleotide phosphodiesterase; cyclic nucleotide phosphodiesterase; 3', 5'-cyclic nucleoside monophosphate phosphodiesterase; 3': 5'-monophosphate phosphodiesterase (cyclic CMP); cytidine 3':5'-monophosphate phosphodiesterase (cyclic CMP); cyclic 3',5-nucleotide monophosphate phosphodiesterase; nucleoside 3',5'-cyclic phosphate diesterase; nucleoside-3',5-monophosphate phosphodiesterase

## Reaction
  nucleoside 3',5'-cyclic phosphate + H2O = nucleoside 5'-phosphate

## Reactions in KEGG
  3',5'-Cyclic AMP + H2O <=> AMP (R00191)
  3',5'-Cyclic GMP + H2O <=> GMP (R01234)
  3',5'-Cyclic nucleotide + H2O <=> Nucleoside 5'-phosphate (R03259)

## Substrates
  nucleoside 3',5'-cyclic phosphate; H2O

## Products
  nucleoside 5'-phosphate

## Pathways
  Purine metabolism (map00230)
  Metabolic pathways (map01100)

## Comment
  Acts on 3',5'-cyclic AMP, 3',5'-cyclic dAMP, 3',5'-cyclic IMP, 3',5'-cyclic GMP and 3',5'-cyclic CMP.

## Orthologs
  cGMP-dependent 3',5'-cyclic phosphodiesterase (PDE2A, K18283): human PDE2A
  cGMP-inhibited 3',5'-cyclic phosphodiesterase B (PDE3B, K13296): human PDE3A, PDE3B
  calcium/calmodulin-dependent 3',5'-cyclic nucleotide phosphodiesterase (PDE1, K13755): human PDE1A, PDE1C, PDE1B
  3',5'-cyclic-nucleotide phosphodiesterase (cpdP, K01120): human PDE10A, PDE7B, PDE2A, PDE4A, PDE4B, PDE4C, PDE4D, PDE7A, PDE8A, PDE8B; budding yeast PDE1, PDE2
  cAMP and cAMP-inhibited cGMP 3',5'-cyclic phosphodiesterase 10 (PDE10, K18438): human PDE10A
  cGMP-inhibited 3',5'-cyclic phosphodiesterase A (PDE3A, K19021): human PDE3A
  dual 3',5'-cyclic-AMP and -GMP phosphodiesterase 11 (PDE11, K13298): human PDE11A
  3',5'-cyclic-nucleotide phosphodiesterase (K07097)

## History
  EC 3.1.4.17 created 1972, modified 1976

## References
  Fischer U and Amrhein N. Cyclic nucleotide phosphodiesterase of Chlamydomonas reinhardtii. Biochim Biophys Acta 341:412-20 (1974) PMID:4365506
  Nair KG. Purification and properties of 3',5'-cyclic nucleotide phosphodiesterase from dog heart. Biochemistry 5:150-7 (1966) PMID:4287216
